Reaction: NAD(P) + alpha-L-arabinopyanose = NAD(P)H + L-arabinono-1,4-lactone
Not balanced or not checked.
Compounds:
- NAD(P) (MNXM137; metacycM:NAD-P-OR-NOP), C21H25N7O14P2*, charge -1, SMILES [*]O[C@@H]1[C@H](O)[C@@H](COP(=O)([O-])OP(=O)([O-])OC[C@H]2O[C@@H]([N+]3=CC=CC(C(N)=O)=C3)[C@H](O)[C@@H]2O)O[C@H]1N1C=NC2=C(N)N=CN=C21
- alpha-L-arabinopyanose (MNXM735720; chebi:46987), C5H10O5, charge 0, SMILES O[C@@H]1[C@@H](O)[C@@H](O)CO[C@H]1O
- NAD(P)H (MNXM162231; metacycM:NADH-P-OR-NOP), C21H26N7O14P2*, charge -2, SMILES [*]O[C@@H]1[C@H](O)[C@@H](COP(=O)([O-])OP(=O)([O-])OC[C@H]2O[C@@H](N3C=CCC(C(N)=O)=C3)[C@H](O)[C@@H]2O)O[C@H]1N1C=NC2=C1N=CN=C2N
- L-arabinono-1,4-lactone (MNXM1674; chebi:17100), C5H8O5, charge 0, SMILES O=C1O[C@@H](CO)[C@H](O)[C@H]1O

The same reaction in each source database:
- MetaCyc: alpha-L-arabinopyranose + NAD(P)+ => L-arabinono-1,4-lactone + NAD(P)H + H+

Names: L-arabinose 1-dehydrogenase [NAD(P)(+)]
EC numbers: 1.1.1.376 (L-arabinose 1-dehydrogenase [NAD(P)(+)])
Source identifiers: MetaCyc RXN-8774
MetaNetX MNXR197140
